A compound

[Properties]
Formula: C35H52O8
Exact mass: 600.3662
Mol weight: 600.78

[Classification]
Lipids > PR  Prenol lipids > PR01 Isoprenoids > PR0104 C20 isoprenoids (diterpenes) > PR010433 Tigliane and ingenane diterpenoids
Phytochemical compounds > Terpenoids > Diterpenoids (C20) > Tiglianes

The compound described above: Phorbol 12-tiglate 13-decanoate
KEGG compound C09157

[Cross-references]
CAS: 59086-92-9
PubChem: 11349
KNApSAcK: C00003466
NIKKAJI: J2.768.901I
